The Small Molecule Mitochondrial Uncoupler (SMMU) Functional Superfamily (TC 2.B.129)

Transporter Classification Database family. Class 2: Electrochemical Potential-driven Transporters; subclass 2.B: Nonribosomally synthesized porters.

The Small Molecule Mitochondrial Uncoupler (SMMU) Functional Superfamily Mitochondrial uncoupling caused by a wide variety of protonophores (specified below) is differently sensitive to carboxyatractyloside in rat heart and liver mitochondria (Khailova et al. 2024). Mitochondrial uncoupling by small-molecule protonophores proceeds via transmembrane proton shuttling. The idea of facilitating this process by the adenine nucleotide translocase ANT originated primarily from the partial reversal of the DNP-induced mitochondrial uncoupling by the ANT inhibitor carboxyatractyloside (CATR). The sensitivity to CATR was also observed for the action of such potent OxPhos uncouplers as BAM15, SF6847, FCCP and niclosamide. Khailova et al. 2024 reported measurements of the CATR effect on the activity of a large number of conventional and novel uncouplers in isolated mammalian (rat) mitochondria. Despite the broad variety of chemical structures, CATR attenuated the uncoupling efficacy of all the anionic protonophores in rat heart mitochondria with high abundance of ANT, whereas the effect was much less pronounced or even absent, e.g. for SF6847, in rat liver mitochondria with low ANT content. The fact that the uncoupling action is tissue specific for a broad spectrum of anionic protonophores is highlighted. Only with the cationic uncoupler ellipticine and the channel-forming peptide gramicidin A, no sensitivity to CATR was found even in rat heart mitochondria. By contrast, with the recently described ester-stabilized ylidic protonophores (Khailova et al. 2023), the stimulating effect of CATR was observed both in liver and heart mitochondria.